CTP biosynthesis via de novo pathway in Ehrlichia chaffeensis (strain ATCC CRL-10679 / Arkansas)

Class: Pyrimidine metabolism

Sub-pathway: UDP from UMP (UMPK route)
Step 1 of 1: Uridylate kinase, gene pyrH (ECH_0266), UniProt Q2GHJ6, EC 2.7.4.22
  UMP + ATP = UDP + ADP [RHEA:24400]
  Regulation: Allosterically activated by GTP. Inhibited by UTP.
  Location: Cytoplasm
  Function: Catalyzes the reversible phosphorylation of UMP to UDP.
  Evidence for the pathway: by sequence model

Sub-pathway: CTP from UDP
Step 2 of 2: CTP synthase, gene pyrG (ECH_0171), UniProt Q2GHT7, EC 6.3.4.2
  UTP + L-glutamine + ATP + H2O = CTP + L-glutamate + ADP + phosphate + 2 H(+) [RHEA:26426]
  L-glutamine + H2O = L-glutamate + NH4(+) [RHEA:15889]
  UTP + NH4(+) + ATP = CTP + ADP + phosphate + 2 H(+) [RHEA:16597]
  Regulation: Allosterically activated by GTP, when glutamine is the substrate; GTP has no effect on the reaction when ammonia is the substrate. The allosteric effector GTP functions by stabilizing the protein conformation that binds the tetrahedral intermediate(s) formed during glutamine hydrolysis. Inhibited by the product CTP, via allosteric rather than competitive inhibition.
  Evidence for the pathway: by sequence model
